Relations of Homo sapiens FADD in PhosphoSitePlus, through Pathway Commons

FADD has its phosphorylation controlled by AURKA [PMID 21978935]; CSNK1A1 [PMID 10640736, 12702765, 12954630, 15001534, 15906275, 16061179 and 17 more]; CSNK2B [PMID 26253696]; MAP2K7 [PMID 10640736, 12702765, 12954630, 15001534, 15906275, 16061179 and 17 more]; MAP3K1 [PMID 10640736, 12702765, 12954630, 15001534, 15906275, 16061179 and 17 more]; PLK1 [PMID 10640736, 12702765, 12954630, 15001534, 15906275, 16061179 and 17 more].